Possible Homo sapiens genes, matched automatically to the figure's text: MTOR, LDLR, RPTOR

Caption: In physiological conditions, free cholesterol is derived from two main sources: LDLR-mediated uptake and subsequent endosomal/lysosomal processing and SREBP-mediated de novo synthesis. A. In TSC2-deficient cells with mTORC1 hyperactivation, increased cholesterol synthesis is regulated by the transcription factor SREBP. B. Lysosomal inhibition of TSC2-deficient cells with CQ activates compensatory mechanisms for maintaining cholesterol levels, involving both SREBP-mediated activation of the mevalonate pathway and uptake of exogenous lipoprotein uptake via LDLR. In TSC2-deficient (but not TSC2-expressing) cells co-treated with simvastatin, the uptake of exogenous lipoprotein via LDLR is sufficient to over-ride the impact of simvastatin and promote cell survival. C. In TSC2-deficient cells, but not TSC2-expressing cells, combination treatment with CQ and SAR405, a PI3KC3 inhibitor, blocks uptake of exogenous cholesterol esters and inhibits cell survival.
Paper: Lysosomal regulation of cholesterol homeostasis in tuberous sclerosis complex is mediated via NPC1 and LDL-R. Harilaos Filippakis, et al. Oncotarget. 2017 Jun 13;8(24):38099-38112. PMC5503518, F7
Pathway figure: Lysosomal regulation of cholesterol homeostasis in tuberous sclerosis complex is mediated via NPC1 and LDL-R
